ModelSEED biochemistry: EC 2.1.1 (part 1 of 8)

920 reactions.

S-adenosyl-L-methionine:L-histidine N-methyltransferase (rxn00860): S-Adenosyl-homocysteine + H+ + 1-Methylhistidine <=> S-Adenosyl-L-methionine + L-Histidine. EC 2.1.1.-; KEGG R01159; BiGG ARMT, HMT1; also called HNRNP arginine N-methyltransferase
R03943 (rxn02771): S-Adenosyl-homocysteine + H+ + Hordenine => S-Adenosyl-L-methionine + N-Methyltyramine. EC 2.1.1.-; KEGG R03943
R03955 (rxn02781): 8-Methoxykynurenate => Xanthurenate. EC 2.1.1.-; KEGG R03955; also called protein arginine N-methyltransferase family protein; not balanced as written (MI:C:1/H:2)
R04981 (rxn03389): S-Adenosyl-L-methionine + 2-Hexaprenyl-6-hydroxyphenol <=> S-Adenosyl-homocysteine + H+ + 2-Hexaprenyl-6-methoxyphenol. EC 2.1.1.-; KEGG R04981; Rhea 50224, 50225, 50226, 50227
R05811 (rxn04049): H2O + S-Adenosyl-L-methionine + Cobalt-precorrin 5 <=> S-Adenosyl-homocysteine + 2 H+ + Acetaldehyde + Cobalt-precorrin 6. EC 2.1.1.-; KEGG R05811; BiGG CPC5MT; also called precorrin-5 C1-methyltransferase
S-adenosyl-L-methionine:dTDP-4-oxo-2,6-dideoxy-L-mannose 3-C-methyltransferase (rxn04297): S-Adenosyl-L-methionine + dTDP-4-oxo-2,6-dideoxy-L-mannose <=> S-Adenosyl-homocysteine + H+ + dTDP-3-methyl-4-oxo-2,6-dideoxy-L-glucose. EC 2.1.1.-; KEGG R06435
R06476 (rxn04337): S-Adenosyl-L-methionine + Avermectin B2a aglycone <=> S-Adenosyl-homocysteine + H+ + Avermectin A2a aglycone. EC 2.1.1.-; KEGG R06476
R06477 (rxn04338): S-Adenosyl-L-methionine + Avermectin B1a aglycone <=> S-Adenosyl-homocysteine + H+ + Avermectin A1a aglycone. EC 2.1.1.-; KEGG R06477
R06478 (rxn04339): S-Adenosyl-L-methionine + Avermectin B2b aglycone <=> S-Adenosyl-homocysteine + H+ + Avermectin A2b aglycone. EC 2.1.1.-; KEGG R06478
R06479 (rxn04340): S-Adenosyl-L-methionine + Avermectin B1b aglycone <=> S-Adenosyl-homocysteine + H+ + Avermectin A1b aglycone. EC 2.1.1.-; KEGG R06479
S-adenosyl-L-methionine:aklanonic-acid O-methyltransferase (rxn04512): S-Adenosyl-L-methionine + Aklanonic acid <=> S-Adenosyl-homocysteine + Aklanonic acid methyl ester. EC 2.1.1.-, 2.1.1.288; KEGG R06680; MetaCyc RXN-14831; Rhea 37875, 37876, 37877, 37878; also called S-adenosyl-L-methionine:aklanoate O-methyltransferase
S-adenosyl-L-methionine:13-deoxycarminomycin O-methyltransferase (rxn04519): 13-Deoxycarminomycin <=> Feudomycin A. EC 2.1.1.-; KEGG R06687; not balanced as written (MI:C:1/H:2)
S-adenosyl-L-methionine:carminomycin O-methyltransferase (rxn04525): Carminomycin <=> Daunomycin. EC 2.1.1.-; KEGG R06693; not balanced as written (MI:C:1/H:2)
S-adenosyl-L-methionine:tetracenomycin-E O-methyltransferase (rxn04535): Tetracenomycin E <=> Tetracenomycin A2. EC 2.1.1.-; KEGG R06703; not balanced as written (MI:C:1/H:3|CI:1)
S-adenosyl-L-methionine:4-demethylpremithramycinone O-methyltransferase (rxn04547): S-Adenosyl-L-methionine + 4-Demethylpremithramycinone <=> S-Adenosyl-homocysteine + H+ + Premithramycinone. EC 2.1.1.-; KEGG R06715
S-adenosyl-L-methionine:premithramycin-A3' C-methyltransferase (rxn04551): S-Adenosyl-L-methionine => S-Adenosyl-homocysteine + H+. EC 2.1.1.-; KEGG R06719, R10404; MetaCyc RXN-13378; also called premithramycin A3 methyltransferase; not balanced as written (MI:C:-1/H:-2)
S-adenosyl-L-methionine:27-O-demethylrifamycin-SV 27-O-methyltransferase (rxn04805): 27-O-Demethyl-rifamycin SV <=> Rifamycin. EC 2.1.1.-; KEGG R06998; MetaCyc RXN-9611; also called S-adenosyl-L-methionine(AdoMet):27-O-demethylrifamycin SV; methyltransferase; not balanced as written (MI:C:1/H:2)
S-adenosyl-L-methionine:sarcosine N-methyltransferase (rxn05010): S-Adenosyl-L-methionine + Sarcosine <=> S-Adenosyl-homocysteine + H+ + Dimethylglycine. EC 2.1.1.-, 2.1.1.156, 2.1.1.157, 2.1.1.162; KEGG R07243; MetaCyc RXN-9679; Rhea 15453, 15454, 15455, 15456; also called ApDMT; ApGSMT; GMT; GSDMT
S-adenosyl-L-methionine:N,N-dimethylglycine N-methyltransferase (rxn05011): S-Adenosyl-homocysteine + H+ + BET => S-Adenosyl-L-methionine + Dimethylglycine. EC 2.1.1.-, 2.1.1.157, 2.1.1.161, 2.1.1.162; KEGG R07244; MetaCyc 2.1.1.161-RXN, RXN-9680; Rhea 10072, 10073, 10074, 10075; also called ApDMT; GSDMT; SDMT; dimethylglycine N-methyltransferase
5-Methyltetrahydrofolate:Corrinoid Co-methyltransferase (rxn06149): H+ + 5-Methyltetrahydrofolate + Corrinoid <=> Tetrahydrofolate + Methylcorrinoid. EC 2.1.1.-, 2.1.1.258, 2.3.1.169; KEGG R02289; also called 5-methyltetrahydrofolate:corrinoid/iron-sulfur protein methyltransferase
R02671 (rxn06213): 3-Hydroxyanthranilate + Activated methyl group <=> 3-Methoxyanthranilate. EC 2.1.1.-; KEGG R02671; also called 3-Hydroxyanthranilate O-methyltransferase; protein arginine N-methyltransferase family protein; not balanced as written (CPDFORMERROR)
protein arginine N-methyltransferase family protein (rxn06277): Serotonin + Activated methyl group <=> 5-MeOT. EC 2.1.1.-; also called serotonin O-methyltransferase; not balanced as written (CPDFORMERROR)
R04939 (rxn06818): Se-Adenosylselenomethionine + R <=> Se-Adenosylselenohomocysteine + CH3-R. EC 2.1.1.-; KEGG R04939; not balanced as written (CPDFORMERROR)
rxn06832 (rxn06832): S-Adenosyl-L-methionine + 2dmmq7 <=> S-Adenosyl-homocysteine + Phytonadiol. EC 2.1.1.-; not balanced as written (MI:C:10/H:23|CI:-1)
protein arginine N-methyltransferase family protein (rxn06884): Vitamin B12 + 2-Hydroxypropylphosphonate <=> 3 H+ + Phosphonoacetaldehyde + Methylcobalamin. EC 2.1.1.-; not balanced as written (MI:-:1/R:-1)
R05657 (rxn06948): 1-Phenanthrol + CH3-R <=> 1-Methoxyphenanthrene + R. EC 2.1.1.-; KEGG R05657; not balanced as written (CPDFORMERROR)
S-adenosyl-L-methionine:nogalonic-acid O-methyltransferase (rxn07140): S-Adenosyl-L-methionine + Nogalonic acid <=> S-Adenosyl-homocysteine + NAME. EC 2.1.1.-; KEGG R06675
R07501 (rxn07332): S-Adenosyl-L-methionine + 2-Methyl-6-phytylquinol => S-Adenosyl-homocysteine + H+ + 2,3-Dimethyl-5-phytylquinol. EC 2.1.1.-, 2.1.1.295; KEGG R07501; MetaCyc RXN-2542; Rhea 37979, 37980, 37981, 37982; also called S-adenosyl-L-methionine:2-methyl-6-phytyl-1,4-benzoquinol C3-methyltransferase
S-adenosyl-L-methionine:demethylspheroidene O-methyltransferase (rxn07352): S-Adenosyl-L-methionine + 3,4-Dehydrorhodopin <=> S-Adenosyl-homocysteine + H+ + Anhydrorhodovibrin. EC 2.1.1.-, 2.1.1.210; KEGG R07521; MetaCyc RXN-11648; also called 3,4-dehydrorhodopin O-methyltransferase; 3,4-didehydrorhodopin O-methyltransferase
S-adenosyl-L-methionine:demethylspheroidene O-methyltransferase (rxn07355): S-Adenosyl-L-methionine + Hydroxyspirilloxanthin <=> S-Adenosyl-homocysteine + H+ + Spirilloxanthin. EC 2.1.1.-, 2.1.1.210; KEGG R07524; MetaCyc RXN-11651; also called hydroxyspirilloxanthin O-methyltransferase
demethylspheroidene O-methyltransferase (rxn07364): Chloroxanthin <=> Methoxyneurosporene. EC 2.1.1.-, 2.1.1.210; KEGG R07533; MetaCyc RXN-10668; not balanced as written (MI:C:1/H:2)
R07774 (rxn07588): S-Adenosyl-homocysteine + H+ + Cobalt-precorrin 7 => S-Adenosyl-L-methionine + Cobalt-precorrin 6B. EC 2.1.1.-, 2.1.1.132; KEGG R07774; MetaCyc RXN-8766; BiGG COPREC6MT; also called cobalt-precorrin-6B methylase; cobalt-precorrin-6Y C(5)-methyltransferase; not balanced as written (MI:C:-1/O:-2)
R07901 (rxn07691): Cyanidin-3-(p-coumaroyl)-rutinoside-5-glucoside <=> Peonidin-3-(p-coumaroyl)-rutinoside-5-glucoside. EC 2.1.1.-; KEGG R07901; not balanced as written (MI:C:1/H:2)
R07905 (rxn07695): Delphinidin-3-(p-coumaroyl)-rutinoside-5-glucoside <=> Petunidin-3-(p-coumaroyl)-rutinoside-5-glucoside. EC 2.1.1.-; KEGG R07905; not balanced as written (MI:C:1/H:2)
R07906 (rxn07696): Petunidin-3-(p-coumaroyl)-rutinoside-5-glucoside <=> Malvidin-3-(p-coumaroyl)-rutinoside-5-glucoside. EC 2.1.1.-; KEGG R07906; not balanced as written (MI:C:1/H:2)
R07907 (rxn07697): Delphinidin-3-(p-coumaroyl)-rutinoside-5-glucoside <=> Malvidin-3-(p-coumaroyl)-rutinoside-5-glucoside. EC 2.1.1.-; KEGG R07907; not balanced as written (MI:C:2/H:4)
R08004 (rxn07794): Xanthohumol => Desmethylxanthohumol. EC 2.1.1.-; KEGG R08004; not balanced as written (MI:C:1/H:2)
Methanol: coenzyme M methyltransferase (rxn10568): Methanol + CoM => H2O + Methyl CoM. EC 2.1.1.-, 2.1.1.90; KEGG R09098; MetaCyc MTAMBARKMULTI-RXN; BiGG MCMMT; also called methanol:coenzyme M methyltransferase
Trimethylamine methyltransferase (rxn10613): (CH3)3N + CoM <=> (CH3)2NH + Methyl CoM. EC 2.1.1.-; KEGG R09124; BiGG TMAMT; also called trimethylamine:coenzyme M methyltransferase
R08151 (rxn11537): S-Adenosyl-L-methionine + Juvenile hormone III acid <=> S-Adenosyl-homocysteine + Juvenile hormone III. EC 2.1.1.-; KEGG R08151; MetaCyc RXN-11771; Rhea 43720, 43721, 43722, 43723
S-Adenosyl-L-methionine:thiol S-methyltransferase (rxn11633): S-Adenosyl-L-methionine + Selenocysteine <=> S-Adenosyl-homocysteine + H+ + Se-Methylselenocysteine. EC 2.1.1.-, 2.1.1.280, 2.1.1.9; KEGG R04931; MetaCyc RXN-11061
rxn11649 (rxn11649): Aquacobalamin + 2-Hydroxypropylphosphonate => H2O + Phosphonoacetaldehyde + Methylcobalamin. EC 2.1.1.-; not balanced as written (MI:-:1|CI:-1)
Methyltransferase (rxn11944): S-Adenosyl-homocysteine + H+ + 5-Methyltetrahydropteroyltri-L-glutamate => S-Adenosyl-L-methionine + Tetrahydropteroyltri-L-glutamate. EC 2.1.1.-; also called 1,4-alpha-D-Glucan:1,6-alpha-D-glucan 6-alpha-D-glucosyltransferase; 1-beta-D-fructosyltransferase; ATP:nucleoside-diphosphate phosphatransferase; Arylsulfate:phenol sulfotransferase
serotonin O-methyltransferase (rxn11970): 5-Methyltetrahydrofolate + Serotonin => Tetrahydrofolate + 5-MeOT. EC 2.1.1.-; KEGG R02912
R08437 (rxn12084): Norbelladine <=> 2 H+ + 4'-O-Methylnorbelladine. EC 2.1.1.-; KEGG R08437; not balanced as written (MI:C:1/H:4|CI:2)
S-adenosyl-L-homocysteine:Norgalanthamine N-methyltransferase (rxn12087): S-Adenosyl-L-methionine + Norgalanthamine <=> S-Adenosyl-homocysteine + H+ + Galantamine. EC 2.1.1.-; KEGG R08441; MetaCyc RXN-18125
S-Adenosyl-L-methionine:Anhalonidine O-methyltransferase (rxn12092): S-Adenosyl-L-methionine + Anhalonidine <=> S-Adenosyl-homocysteine + H+ + Anhalonine. EC 2.1.1.-; KEGG R08446
S-Adenosyl-L-methionine:Isoandrocymbine O-methyltransferase (rxn12095): S-Adenosyl-L-methionine + Isoandrocymbine <=> S-Adenosyl-homocysteine + H+ + O-Methylandrocymbine. EC 2.1.1.-; KEGG R08449
R08455 (rxn12101): S-Adenosyl-L-methionine + Floramultine <=> S-Adenosyl-homocysteine + H+ + Kreysigine. EC 2.1.1.-; KEGG R08455
S-Adenosyl-L-methionine:D-cathine N-methyltransferase (rxn12110): S-Adenosyl-L-methionine + Cathine <=> S-Adenosyl-homocysteine + H+ + (+)-Pseudoephedrine. EC 2.1.1.-; KEGG R08465; MetaCyc RXN-9342
S-Adenosyl-L-methionine:norephedrine N-methyltransferase (rxn12112): S-Adenosyl-L-methionine + Norephedrine <=> S-Adenosyl-homocysteine + H+ + Ephedrine. EC 2.1.1.-; KEGG R08467; MetaCyc RXN-9341
S-adenosyl-L-methionine:3-polyprenylcatechol 1-O-methyltransferase (rxn14029): S-Adenosyl-L-methionine + 3-Polyprenylcatechol <=> S-Adenosyl-homocysteine + H+ + 2-Polyprenyl-6-methoxyphenol. EC 2.1.1.-, 2.1.1.222; KEGG R08769; also called S-adenosyl-L-methionine:2-polyprenyl-6-hydroxyphenol 6-O-methyltransferase; S-adenosyl-L-methionine:2-polyprenyl-6-hydroxyphenol6-O-methyltransferase; S-adenosyl-L-methionine:3-polyprenylcatechol 1-O-methyltransferase;
dTDP-3-aminohexose N,N-dimethyltransferase (dTDP-L-megosamine-forming) (rxn14035): dTDP-L-megosamine => dTDP-beta-L-daunosamine. EC 2.1.1.-; KEGG R08595; also called Daunosaminyl-N,N-dimethyltransferase; not balanced as written (MI:C:2/H:4)
S-adenosyl-L-methionine:1-(3,4-Dihydroxyphenyl)-5-hydroxy-3-decanone O-methyltransferase (rxn14199): S-Adenosyl-L-methionine + 1-(3,4-Dihydroxyphenyl)-5-hydroxy-3-decanone <=> S-Adenosyl-homocysteine + H+ + [6]-Gingerol. EC 2.1.1.-; KEGG R08804; MetaCyc RXN-12527; also called S-adenosyl-L-methionine:1-(3,4-Dihydroxyphenyl)-5-hydroxy-3-decanoneO-methyltransferase
S-adenosyl-L-methionine:(S)-corytuberine N-methyltransferase (rxn14200): S-Adenosyl-L-methionine + (S)-Corytuberine <=> S-Adenosyl-homocysteine + Magnoflorine. EC 2.1.1.-, 2.1.1.337; KEGG R08791; MetaCyc RXN-9315; Rhea 51524, 51525, 51526, 51527
S-adenosyl-L-methionine:(R)-reticuline methyltransferase 7-O-methyltransferase (rxn14225): S-Adenosyl-L-methionine + (R)-Reticuline <=> S-Adenosyl-homocysteine + H+ + Laudanine. EC 2.1.1.-; KEGG R08788; MetaCyc RXN-8701; also called S-adenosyl-L-methionine:(R)-reticuline 7-O-methyltransferase; S-adenosyl-L-methionine:(R)-reticuline methyltransferase7-O-methyltransferase
S-adenosyl-L-methionine:(S)-reticuline methyltransferase 7-O-methyltransferase (rxn14258): S-Adenosyl-L-methionine + (+)-Reticuline <=> S-Adenosyl-homocysteine + H+ + Laudanine. EC 2.1.1.-, 2.1.1.291; KEGG R08787, R10605; MetaCyc RXN-8700; Rhea 10444, 10445, 10446, 10447; also called S-adenosyl-L-methionine:(S)-reticuline 7-O-methyltransferase; S-adenosyl-L-methionine:(S)-reticuline methyltransferase7-O-methyltransferase
S-adenosyl-L-methionine:1-(3,4-dihydroxyphenyl)-1-decene-3,5-dione O-methyltransferase (rxn14387): S-Adenosyl-L-methionine + 1-(3,4-Dihydroxyphenyl)-1-decene-3,5-dione <=> S-Adenosyl-homocysteine + H+ + 1-Dehydro-[6]-gingerdione. EC 2.1.1.-; KEGG R08803; also called S-adenosyl-L-methionine:1-(3,4-dihydroxyphenyl)-1-decene-3,5-dioneO-methyltransferase
R08783 (rxn15786): S-Adenosyl-L-methionine + 2-Methyl-6-solanyl-1,4-benzoquinol <=> S-Adenosyl-homocysteine + 3 H+ + Plastoquinone A. EC 2.1.1.-; KEGG R08783; not balanced as written (CI:2)
S-adenosyl-L-methionine:(S)-reticuline methyltransferase 7-O-methyltransferase (rxn15789): S-Adenosyl-L-methionine + (+)-Reticuline <=> S-Adenosyl-homocysteine + H+ + (-)-Laudanidine. EC 2.1.1.-; KEGG R08787
S-adenosyl-L-methionine:(R)-reticuline methyltransferase 7-O-methyltransferase (rxn15790): S-Adenosyl-L-methionine + (R)-Reticuline <=> S-Adenosyl-homocysteine + H+ + (-)-Laudanidine. EC 2.1.1.-, 2.1.1.291; KEGG R08788, R10606; MetaCyc RXN-8701; Rhea 38907, 38908, 38909, 38910
S-adenosyl-L-methionine:dTDP-4-amino-2,3,4,6-tetradeoxy-D-glucose N-methyltransferase (dTDP-D-forosamine-forming) (rxn15873): 2 S-Adenosyl-L-methionine + dTDP-4-amino-2,3,4,6-tetradeoxy-D-glucose <=> 2 S-Adenosyl-homocysteine + 2 H+ + dTDP-D-forosamine. EC 2.1.1.-, 2.1.1.324; KEGG R08932; MetaCyc RXN-17384; Rhea 49148, 49149, 49150, 49151
R08985 (rxn15889): N1,N5,N10-Triferuloyl spermidine => N1,N5,N10-Tricaffeoyl spermidine. EC 2.1.1.-; KEGG R08985; not balanced as written (MI:C:3/H:6)
R08987 (rxn15891): S-Adenosyl-L-methionine + N1,N5,N10-Tri-(hydroxyferuloyl)-spermidine <=> S-Adenosyl-homocysteine + H+ + N1,N5-Tri-di(hydroxyferuloyl)-N10-sinapoyl-spermidine. EC 2.1.1.-; KEGG R08987
S-adenosyl-L-methionine:bacteriochlorophyllide-d C20-methyltransferase (rxn15933): S-Adenosyl-L-methionine + Bacteriochlorophyllide d <=> S-Adenosyl-homocysteine + H+ + Bacteriochlorophyllide c. EC 2.1.1.-; KEGG R09063
methanol:coenzyme M methyltransferase (rxn15963): Methanol + CoM => H2O + Methyl CoM. EC 2.1.1.-, 2.1.1.90; KEGG R09098; MetaCyc MTAMBARKMULTI-RXN; BiGG MCMMT; also called Methanol: coenzyme M methyltransferase; obsolete duplicate of rxn10568
R09124 (rxn15988): (CH3)3N + CoM <=> (CH3)2NH + Methyl CoM. EC 2.1.1.-; KEGG R09124; BiGG TMAMT; also called Trimethylamine methyltransferase; trimethylamine:coenzyme M methyltransferase; obsolete duplicate of rxn10613
R09177 (rxn16039): S-Adenosyl-L-methionine + 1-Hydroxypyrene <=> S-Adenosyl-homocysteine + H+ + 1-Methoxypyrene. EC 2.1.1.-; KEGG R09177
R09180 (rxn16042): CH3-R + 1-Hydroxy-6-methoxypyrene <=> R + 1,6-Dimethoxypyrene. EC 2.1.1.-; KEGG R09180; not balanced as written (CPDFORMERROR)
S-adenosyl-L-methionine:pretetramid C-methyltransferase (rxn16051): S-Adenosyl-L-methionine + Pretetramid <=> S-Adenosyl-homocysteine + H+ + 6-Methylpretetramide. EC 2.1.1.-, 2.1.1.M31; KEGG R09189; MetaCyc RXN-17982
S-adenosyl-L-methionine:4-amino-anhydrotetracycline N-methyltransferase (rxn16053): 2 S-Adenosyl-L-methionine + 4-Dedimethyl-6-dehydro-anhydrotetracycline <=> 2 S-Adenosyl-homocysteine + 2 H+ + Anhydrotetracycline. EC 2.1.1.-; KEGG R09191
S-adenosyl-L-methionine:4-aminoanhydrochlortetracycline N-methyltransferase (rxn16062): 2 S-Adenosyl-L-methionine + 4-Aminoanhydrochlortetracycline <=> 2 S-Adenosyl-homocysteine + 2 H+ + Anhydrochlortetracycline. EC 2.1.1.-; KEGG R09200
syringate:tetrahydrofolate N-methyltransferase (rxn16130): 5-Methyltetrahydrofolate + 3-O-Methylgallate => Tetrahydrofolate + Syringic acid. EC 2.1.1.-; KEGG R09270; MetaCyc RXN-10890; Rhea 59840, 59841, 59842, 59843
3-O-methylgallate:tetrahydrofolate N-methyltransferase (rxn16131): 5-Methyltetrahydrofolate + Gallate => Tetrahydrofolate + 3-O-Methylgallate. EC 2.1.1.-; KEGG R09271; MetaCyc RXN-10892; Rhea 52280, 52281, 52282, 52283; also called tetrahydrofolate-dependent 3- O-methylgallate O-demethylase
S-adenosyl-L-methionine:methaneselenol Se-methyltransferase (rxn16210): S-Adenosyl-L-methionine + Methaneselenol <=> S-Adenosyl-homocysteine + H+ + Dimethyl selenide. EC 2.1.1.-; KEGG R09369
S-adenosyl-L-methionine:hydrogen-selenide Se-methyltransferase (rxn16212): S-Adenosyl-L-methionine + Selenide <=> S-Adenosyl-homocysteine + Methaneselenol. EC 2.1.1.-; KEGG R09371
S-adenosyl-L-methionine:tricetin 3'-O-methyltransferase (rxn16454): S-Adenosyl-L-methionine + Tricetin <=> S-Adenosyl-homocysteine + H+ + 3'-O-Methyltricetin. EC 2.1.1.-, 2.1.1.169, 2.1.1.175; KEGG R09612; MetaCyc RXN-11582; Rhea 27493, 27494, 27495, 27496; also called FOMT; S-adenosyl-L-methionine:tricetin 3',4',5'-O-trimethyltransferase; TaCOMT1; TaOMT1
S-adenosyl-L-methionine:3'O-tricetin 5'-O-methyltransferase (rxn16455): S-Adenosyl-L-methionine + 3'-O-Methyltricetin <=> S-Adenosyl-homocysteine + H+ + Tricin. EC 2.1.1.-, 2.1.1.169, 2.1.1.175; KEGG R09613; MetaCyc RXN-11583; Rhea 27497, 27498, 27499, 27500; also called 3'-O-methyltricetin 5'-O-methyltransferase; FOMT; HvOMT1; ROMT-15
S-adenosyl-L-methionine:N-demethylansamitocin-P-3 N-methyltransferase (rxn16697): S-Adenosyl-L-methionine + N-Demethylansamitocin P-3 <=> S-Adenosyl-homocysteine + H+ + C15003P3. EC 2.1.1.-; KEGG R09856; MetaCyc RXN-22939
CDHMSARC-RXN.c (rxn19267): H2O + Acetyl-CoA + tetrahydrosarcinapterin + 2 Oxidized-ferredoxins <=> CoA + CO2 + 2 H+ + 5-Methyl-H4SPT + 2 Reduced-ferredoxins. EC 2.1.1.-, 2.3.3.-; MetaCyc CDHMSARC-RXN
METHCOCLTH-RXN.c (rxn20191): Tetrahydrofolate + Methylated-corrinoid-Fe-S-Proteins <=> 5-Methyltetrahydrofolate + Corrinoid-Fe-S-proteins. EC 2.1.1.-; MetaCyc METHCOCLTH-RXN; not balanced as written (CPDFORMERROR)
MTRMBARK-RXN.c (rxn20216): CoM + 5-Methyl-H4SPT => Methyl CoM + tetrahydrosarcinapterin. EC 2.1.1.-; MetaCyc MTRMBARK-RXN
MTRMBARK-RXN.e (rxn20217): CoM + 5-Methyl-H4SPT => Methyl CoM + tetrahydrosarcinapterin. EC 2.1.1.-; MetaCyc MTRMBARK-RXN; obsolete duplicate of rxn20216
RXN-11061.c (rxn21362): S-Adenosyl-L-methionine + Selenocysteine <=> S-Adenosyl-homocysteine + H+ + Se-Methylselenocysteine. EC 2.1.1.-, 2.1.1.280, 2.1.1.9; KEGG R04931; MetaCyc RXN-11061; also called S-Adenosyl-L-methionine:thiol S-methyltransferase; obsolete duplicate of rxn11633
24C methyltransferase (rxn21490): S-Adenosyl-L-methionine + 26,27-dehydrozymosterol => S-Adenosyl-homocysteine + H+ + 24-alkyl sterol 1. EC 2.1.1.-; MetaCyc RXN-11201
RXN-11261.c (rxn21586): 3 S-Adenosyl-L-methionine + N1,N5,N10-Tricaffeoyl spermidine <=> 3 S-Adenosyl-homocysteine + 3 H+ + N1,N5,N10-Triferuloyl spermidine. EC 2.1.1.-; MetaCyc RXN-11261
RXN-11263.c (rxn21588): S-Adenosyl-L-methionine + N1,N5,N10-Tri-(hydroxyferuloyl)-spermidine <=> S-Adenosyl-homocysteine + H+ + N',N''-bis(5-hydroxyferuloyl)-N'''-sinapoylspermidine. EC 2.1.1.-; MetaCyc RXN-11263
RXN-11358.c (rxn21726): S-Adenosyl-L-methionine + Gibberellin A9 <=> S-Adenosyl-homocysteine + GA9 methyl ester. EC 2.1.1.-, 2.1.1.275; MetaCyc RXN-11358
RXN-11359.c (rxn21727): S-Adenosyl-L-methionine + Gibberellin A4 <=> S-Adenosyl-homocysteine + GA4. EC 2.1.1.-, 2.1.1.276; MetaCyc RXN-11359
RXN-11360.c (rxn21728): S-Adenosyl-L-methionine + Gibberellin 20 <=> S-Adenosyl-homocysteine + GA20 methyl ester. EC 2.1.1.-; MetaCyc RXN-11360
RXN-11378.c (rxn21747): dihydrosorgoleone + Methylated-methyl-acceptors <=> H+ + 4,6-dimethoxy-2-[(8'Z,11'Z)-8',11',14'-pentadecatriene]resorcinol + Demethylated-methyl-acceptors. EC 2.1.1.-; MetaCyc RXN-11378; not balanced as written (CI:1)
RXN-11384.c (rxn21752): S-Adenosyl-L-methionine + Gibberellin A34 <=> S-Adenosyl-homocysteine + GA34 methyl ester. EC 2.1.1.-; MetaCyc RXN-11384
RXN-11587.c (rxn21970): S-Adenosyl-L-methionine + Farnesoic acid <=> S-Adenosyl-homocysteine + Methyl farnesoate. EC 2.1.1.-, 2.1.1.325; MetaCyc RXN-11587; Rhea 43700, 43701, 43702, 43703
RXN-11875.c (rxn22205): H+ + Cycloartenol + Demethylated-methyl-acceptors <=> 31-norcycloartenol + Methylated-methyl-acceptors. EC 2.1.1.-; MetaCyc RXN-11875; not balanced as written (CI:-1)
RXN-11886.c (rxn22212): H+ + 24-dehydrolophenol + Demethylated-methyl-acceptors <=> 5alpha-Cholesta-7,24-dien-3beta-ol + Methylated-methyl-acceptors. EC 2.1.1.-; MetaCyc RXN-11886; not balanced as written (CI:-1)
5-methyl-phenazine-1-carboxylate N-methyltransferase (rxn22219): S-Adenosyl-L-methionine + phenazine-1-carboxylic acid <=> S-Adenosyl-homocysteine + 5-methyl-phenazine-1-carboxylate. EC 2.1.1.-, 2.1.1.327; MetaCyc RXN-11897; Rhea 49112, 49113, 49114, 49115
phosphonate O-methyltransferase (rxn22315): S-Adenosyl-L-methionine + desmethyl dehydrophos => S-Adenosyl-homocysteine + H+ + A53868. EC 2.1.1.-, 2.1.1.M5; MetaCyc RXN-12013
RXN-12189.c (rxn22514): S-Adenosyl-L-methionine + Thiocyanate => S-Adenosyl-homocysteine + methyl thiocyanate. EC 2.1.1.-; MetaCyc RXN-12189
S-adenosyl-L-methionine:1D-myo-inositol 4-methyltransferase (rxn22532): S-Adenosyl-L-methionine + L-Inositol <=> S-Adenosyl-homocysteine + H+ + Sequoyitol. EC 2.1.1.-; MetaCyc RXN-12209
RXN-12348.c (rxn22794): 3 S-Adenosyl-L-methionine + Diacylglycerolhomoserines <=> 3 S-Adenosyl-homocysteine + 3 H+ + Diacylglycerol-NNN-trimethylhomoserines. EC 2.1.1.M42; MetaCyc RXN-12348
DIBOA-glucoside 4-O-methyltransferase (rxn23188): S-Adenosyl-L-methionine + (2R)-4-hydroxy-3-oxo-3,4-dihydro-2H-1,4-benzoxazin-2-yl beta-D-glucopyranoside <=> S-Adenosyl-homocysteine + H+ + 4-O-met-DIBOA-Glc. EC 2.1.1.-; MetaCyc RXN-12795
licomycin methyltransferase (rxn23201): S-Adenosyl-L-methionine + N-demethyllincomycin <=> S-Adenosyl-homocysteine + H+ + lincomycin A. EC 2.1.1.-; MetaCyc RXN-12852
protein N-terminal methyltransferase (rxn23229): S-Adenosyl-L-methionine + N-terminal-XPK <=> S-Adenosyl-homocysteine + H+ + N-methyl-terminal-XPK. EC 2.1.1.-; MetaCyc RXN-12889
protein N-terminal methyltransferase (rxn23230): S-Adenosyl-L-methionine + N-methyl-terminal-XPK <=> S-Adenosyl-homocysteine + H+ + NN-dimethyl-terminal-XPK. EC 2.1.1.-; MetaCyc RXN-12890
RXN-12891.c (rxn23231): S-Adenosyl-L-methionine + NN-dimethyl-terminal-YPK <=> S-Adenosyl-homocysteine + NNN-trimethyl-terminal-YPK. EC 2.1.1.-; MetaCyc RXN-12891; not balanced as written (CPDFORMERROR)
dTDP-4-oxo-2,6-dideoxy-D-glucose 3-methyltransferase (rxn23256): S-Adenosyl-L-methionine + dTDP-4-oxo-2,6-dideoxy-alpha-D-glucose <=> S-Adenosyl-homocysteine + H+ + dTDP-(2R,4S,6S)-4,6-dihydroxy-2,4-dimethyloxan-3-one. EC 2.1.1.-; MetaCyc RXN-12931
dTDP-4-dehydro-2,6-dideoxy-alpha-D-allose 3-C-methyltransferase (rxn23264): S-Adenosyl-L-methionine + dTDP-4-dehydro-2,6-dideoxy-alpha-D-allose <=> S-Adenosyl-homocysteine + H+ + dTDP-(2R,4R,6S)-4,6-dihydroxy-2,4-dimethyloxan-3-one. EC 2.1.1.-; MetaCyc RXN-12941
tRNA (guanine6-N2)-methyltransferase (rxn23462): S-Adenosyl-L-methionine + Guanine6-in-tRNA <=> S-Adenosyl-homocysteine + H+ + tRNA-Containing-N2-Methylguanine-6. EC 2.1.1.-, 2.1.1.256; MetaCyc RXN-13195; also called Trm14
RXN-13224.c (rxn23480): S-Adenosyl-L-methionine + NN-dimethyl-terminal-XPK <=> S-Adenosyl-homocysteine + H+ + NNN-trimethyl-terminal-XPK. EC 2.1.1.-; MetaCyc RXN-13224
RXN-13227.c (rxn23483): S-Adenosyl-L-methionine + N-terminal-PPK <=> S-Adenosyl-homocysteine + H+ + N-methyl-terminal-PPK. EC 2.1.1.-; MetaCyc RXN-13227
RXN-13228.c (rxn23484): S-Adenosyl-L-methionine + N-methyl-terminal-PPK <=> S-Adenosyl-homocysteine + H+ + NN-dimethyl-terminal-PPK. EC 2.1.1.-; MetaCyc RXN-13228
gentamycin A methyltransferase (rxn23488): S-Adenosyl-L-methionine + Gentamicin A <=> S-Adenosyl-homocysteine + H+ + Gentamicin X2. EC 2.1.1.-; MetaCyc RXN-13234
gentamycin X2 methyltransferase (rxn23489): S-Adenosyl-L-methionine + Gentamicin X2 <=> S-Adenosyl-homocysteine + H+ + G418. EC 2.1.1.-; MetaCyc RXN-13235
RXN-13240.c (rxn23494): S-Adenosyl-L-methionine + Gentamicin C2 <=> S-Adenosyl-homocysteine + H+ + Gentamicin C1. EC 2.1.1.-; MetaCyc RXN-13240
RXN-13282.c (rxn23540): S-Adenosyl-L-methionine + C30 botryococcene <=> S-Adenosyl-homocysteine + H+ + showacene. EC 2.1.1.-; MetaCyc RXN-13282; also called botryococcene c-methyltransferase
RXN-13283.c (rxn23541): S-Adenosyl-L-methionine + showacene <=> S-Adenosyl-homocysteine + H+ + dimethylbotryococcene. EC 2.1.1.-; MetaCyc RXN-13283; also called showacene c-methyltransferase
RXN-13284.c (rxn23542): S-Adenosyl-L-methionine + Supraene <=> S-Adenosyl-homocysteine + H+ + monomethylsqualene. EC 2.1.1.-; MetaCyc RXN-13284; also called squalene methyltransferase
RXN-13285.c (rxn23543): S-Adenosyl-L-methionine + monomethylsqualene <=> S-Adenosyl-homocysteine + H+ + dimethylsqualene. EC 2.1.1.-; MetaCyc RXN-13285; also called methylsqualene methyltransferase
tRNA (pseudouridine54-N1)-methyltransferase (rxn23585): S-Adenosyl-L-methionine + tRNA-pseudouridine-54 <=> S-Adenosyl-homocysteine + H+ + tRNA-N1-methylpseudouridine-54. EC 2.1.1.-, 2.1.1.257; MetaCyc RXN-13326; also called TrmY
18S rRNA (pseudouridine1191-N1)-methyltransferase (rxn23586): S-Adenosyl-L-methionine + 18S-rRNA-pseudouridine-1191 <=> S-Adenosyl-homocysteine + H+ + 18S-rRNA-N1-methylpseudouridine-1191. EC 2.1.1.-, 2.1.1.260; MetaCyc RXN-13327
demethylpremithracinone O-methyltransferase (rxn23639): S-Adenosyl-L-methionine + 4-demethylpremithracinone <=> S-Adenosyl-homocysteine + H+ + Premithramycinone. EC 2.1.1.-; MetaCyc RXN-13390
RXN-2081.c (rxn23767): S-Adenosyl-L-methionine + 1-4-alpha-D-galacturonosyl <=> S-Adenosyl-homocysteine + Methylesterified-homogalacturonan. EC 2.1.1.-; MetaCyc RXN-2081
RXN-2081.v (rxn23768): S-Adenosyl-L-methionine + 1-4-alpha-D-galacturonosyl <=> S-Adenosyl-homocysteine + Methylesterified-homogalacturonan. EC 2.1.1.-; MetaCyc RXN-2081; obsolete duplicate of rxn23767
RXN-2542.d (rxn23797): S-Adenosyl-L-methionine + 2-Methyl-6-phytylquinol => S-Adenosyl-homocysteine + H+ + 2,3-Dimethyl-5-phytylquinol. EC 2.1.1.-, 2.1.1.295; KEGG R07501; MetaCyc RXN-2542; Rhea 37979, 37980, 37981, 37982; also called S-adenosyl-L-methionine:2-methyl-6-phytyl-1,4-benzoquinol C3-methyltransferase; obsolete duplicate of rxn07332
RXN-2762.c (rxn23805): S-Adenosyl-L-methionine + 2-Methyl-6-solanyl-1,4-benzoquinol <=> S-Adenosyl-homocysteine + H+ + Plastoquinol-9. EC 2.1.1.-; KEGG R10709; MetaCyc RXN-2762; Rhea 37999, 38000, 38001, 38002; also called S-adenosyl-L-methionine:2-methyl-6-solanyl-1,4-benzoquinol C3-methyltransferase
RXN-2762.d (rxn23806): S-Adenosyl-L-methionine + 2-Methyl-6-solanyl-1,4-benzoquinol <=> S-Adenosyl-homocysteine + H+ + Plastoquinol-9. EC 2.1.1.-; KEGG R10709; MetaCyc RXN-2762; Rhea 37999, 38000, 38001, 38002; also called S-adenosyl-L-methionine:2-methyl-6-solanyl-1,4-benzoquinol C3-methyltransferase; obsolete duplicate of rxn23805
RXN-4101.c (rxn23887): H+ + 24-Methylenecycloartanol + Demethylated-methyl-acceptors <=> Cycloeucalenol + Methylated-methyl-acceptors. EC 2.1.1.-; MetaCyc RXN-4101; not balanced as written (CI:-1)
RXN-4181.c (rxn23893): H+ + 24-Methylene lophenol + Demethylated-methyl-acceptors <=> Episterol + Methylated-methyl-acceptors. EC 2.1.1.-; MetaCyc RXN-4181; not balanced as written (CI:-1)
RXN-4208.c (rxn23899): H+ + 24-Ethylidene lophenol + Demethylated-methyl-acceptors <=> avenasterol + Methylated-methyl-acceptors. EC 2.1.1.-; MetaCyc RXN-4208; not balanced as written (CI:-1)
RXN-5761.c (rxn24111): S-Adenosyl-L-methionine + Aminoethanol <=> S-Adenosyl-homocysteine + H+ + N-monomethylethanolamine. EC 2.1.1.-; MetaCyc RXN-5761
RXN-5762.c (rxn24112): S-Adenosyl-homocysteine + H+ + N-dimethylethanolamine => S-Adenosyl-L-methionine + N-monomethylethanolamine. EC 2.1.1.-; MetaCyc RXN-5762
RXN-5763.c (rxn24113): S-Adenosyl-homocysteine + H+ + Choline => S-Adenosyl-L-methionine + N-dimethylethanolamine. EC 2.1.1.-; MetaCyc RXN-5763
RXN-6462.c (rxn24163): S-Adenosyl-L-methionine + N-methyl-beta-alanine <=> S-Adenosyl-homocysteine + H+ + N,N-dimethyl-beta-alanine. EC 2.1.1.-; MetaCyc RXN-6462
RXN-6464.c (rxn24164): S-Adenosyl-homocysteine + H+ + Trimethylalanine => S-Adenosyl-L-methionine + N,N-dimethyl-beta-alanine. EC 2.1.1.-; MetaCyc RXN-6464
DIMBOA-glucoside 4-O-methyltransferase (rxn24229): S-Adenosyl-L-methionine + (2R)-4-hydroxy-7-methoxy-3-oxo-3,4-dihydro-2H-1,4-benzoxazin-2-yl beta-D-glucopyranoside <=> S-Adenosyl-homocysteine + H+ + 2-(2-hydroxy-7-methoxy-1,4-benzoxazin-3-one)-beta-D-glucopyranose. EC 2.1.1.-; MetaCyc RXN-7061
RXN-7605.c (rxn24326): S-Adenosyl-L-methionine + Demethylated-methyl-acceptors <=> S-Adenosyl-homocysteine + Methylated-methyl-acceptors. EC 2.1.1.-; MetaCyc RXN-7605; not balanced as written (CI:-1)
Chalcone O-methyltransferase (rxn24462): S-Adenosyl-L-methionine + Desmethylxanthohumol <=> S-Adenosyl-homocysteine + H+ + Xanthohumol. EC 2.1.1.-, 2.1.1.338; MetaCyc RXN-7821; Rhea 51696, 51697, 51698, 51699
RXN-8238.c (rxn24716): S-Adenosyl-L-methionine + Norbixin <=> S-Adenosyl-homocysteine + Bixin. EC 2.1.1.-; MetaCyc RXN-8238
RXN-8239.c (rxn24717): S-Adenosyl-L-methionine + Bixin <=> S-Adenosyl-homocysteine + bixin dimethyl ester. EC 2.1.1.-; MetaCyc RXN-8239
RXN-8262.c (rxn24726): S-Adenosyl-L-methionine + Quercetin <=> S-Adenosyl-homocysteine + 2 H+ + Isorhamnetin. EC 2.1.1.-; MetaCyc RXN-8262; Rhea 60944, 60945, 60946, 60947
RXN-8686.c (rxn25071): S-Adenosyl-L-methionine + 3-aminomethylindole <=> S-Adenosyl-homocysteine + H+ + MAMI. EC 2.1.1.-; MetaCyc RXN-8686; Rhea 52268, 52269, 52270, 52271
RXN-8687.c (rxn25072): S-Adenosyl-L-methionine + MAMI => S-Adenosyl-homocysteine + H+ + Gramine. EC 2.1.1.-; MetaCyc RXN-8687; Rhea 52272, 52273, 52274, 52275
RXN-8736.c (rxn25114): S-Adenosyl-L-methionine + beta-peltatin <=> S-Adenosyl-homocysteine + H+ + beta-Peltatin A methyl ether. EC 2.1.1.-; MetaCyc RXN-8736
RXN-8873.c (rxn25203): S-Adenosyl-L-methionine + Protocatechualdehyde <=> S-Adenosyl-homocysteine + H+ + Vanillin. EC 2.1.1.-; MetaCyc RXN-8873
RXN-8937.c (rxn25243): S-Adenosyl-L-methionine + Vestitol <=> S-Adenosyl-homocysteine + H+ + (-)-Sativan. EC 2.1.1.-; MetaCyc RXN-8937
RXN-9049.c (rxn25327): S-Adenosyl-L-methionine + desoxyhemigossypol <=> S-Adenosyl-homocysteine + H+ + desoxyhemigossypol-6-methyl ether. EC 2.1.1.-; MetaCyc RXN-9049
RXN-9052.c (rxn25331): S-Adenosyl-L-methionine + Calycosin <=> S-Adenosyl-homocysteine + H+ + 7-hydroxy-4'5'-dimethoxyisoflavone. EC 2.1.1.-; MetaCyc RXN-9052
RXN-9373.c (rxn25526): S-Adenosyl-L-methionine + 7-Deoxyloganate <=> S-Adenosyl-homocysteine + Deoxyloganin. EC 2.1.1.-; MetaCyc RXN-9373
RXN-9574.c (rxn25674): S-Adenosyl-L-methionine + furaneol (enol form) <=> S-Adenosyl-homocysteine + H+ + methoxyfuraneol (enol form). EC 2.1.1.-; MetaCyc RXN-9574
RXN-9619.c (rxn25706): S-Adenosyl-L-methionine + 5-pentadecatrienyl resorcinol <=> S-Adenosyl-homocysteine + H+ + 5-pentadecatrienyl resorcinol-3-methyl ether. EC 2.1.1.-; MetaCyc RXN-9619; Rhea 26325, 26326, 26327, 26328
dimethylsulfoniopropionate demthylase (rxn25795): H+ + 5-Methyltetrahydrofolate + 3-Methylthiopropionate <=> Tetrahydrofolate + DMSP. EC 2.1.1.-, 2.1.1.269; KEGG R10333; MetaCyc RXN-9736; Rhea 35467, 35468, 35469, 35470; also called S,S-dimethyl-beta-propiothetin:tetrahydrofolate S-methyltransferase
RXN-9825.c (rxn25866): S-Adenosyl-L-methionine + Indoleacetate <=> S-Adenosyl-homocysteine + IAA methyl ester. EC 2.1.1.-, 2.1.1.278; KEGG R10452; MetaCyc RXN-9825; Rhea 36131, 36132, 36133, 36134; also called S-adenosyl-L-methionine:(indol-3-yl)acetate O-methyltransferase
RXN0-5194.c (rxn26136): S-Adenosyl-L-methionine + General-Protein-Substrates <=> General-Methyl-Protein-Substrates. EC 2.1.1.-; MetaCyc RXN0-5194; not balanced as written (CPDFORMERROR)
RXN0-5311.c (rxn26309): S-Adenosyl-L-methionine + rRNA-Holder <=> S-Adenosyl-homocysteine + N2-Methyladenine-containing-rRNAs. EC 2.1.1.-; MetaCyc RXN0-5311; not balanced as written (CPDFORMERROR)
RXN0-5437.c (rxn26347): S-Adenosyl-L-methionine + rRNA-Holder <=> S-Adenosyl-homocysteine + N6N6-Dimethyladenine-Containing-rRNAs. EC 2.1.1.-; MetaCyc RXN0-5437; not balanced as written (CPDFORMERROR)